aspirin triggered resolvin E biosynthesis

Organism: Homo sapiens
Source: HumanCyc 17.1

Steps:
1. 2 H2O + eicosapentaenoate => 3 H+ + 18R-hydro(peroxy)-EPE (RXN66-494)
   enzyme: 18R-hydro(peroxy)-EPE synthase, encoded by PTGS2; located in membrane; evidence: experimental, PMID 15753205. Note: Prostaglandin-endoperoxide synthase (PTGS), also known as cyclooxygenase (COX) is the rate limiting enzyme in the biosynthesis of prostaglandins. It is a homodimeric membrane bound enzyme that catalyzes the synthesis of prostaglandin-H2 from free arachidonate [PMID 23441213]. The reaction involves both cyclooxygenase and hydroperoxidase activity [PMID 7947975]. The cyclooxygenase activity incorporates two atoms of oxygen into arachidonic acid. A labile peroxide intermediate is formed which is reduced to the corresponding alcohol by hydroperoxidase activity [PMID 1587858]. Arachidonic acid is released from membrane phospholipids by the enzymatic activity of phospholipase A2. There are two isozymes of COX encoded by distinct gene products though the proteins are highly homologous in sequence: COX-1 and COX-2 which differ in their regulation of expression and tissue distribution [PMID 8365485]. COX-2 is rapidly induced by proinflammatory mediators such as cytokines, bacterial endotoxin and other agents [PMID 12205039]. It plays a role in ovulation and childbirth [PMID 12213900]. COX-2 is a target of nonsteroidal anti-inflammatory drugs like aspirin [PMID 12545150]. Aspirin irreversibly acetylates COX-2 which loses the ability to generate prostaglandin intermediates but retains oxygenase activity. S-nitrosylation by inducible nitric oxide synthase or statins, have the same effect [PMID 16373578][PMID 2107175]. The retained oxygenase activity of COX-2 gives rise to the synthesis of a range of anti-inflammatory mediators derived from ω3 and ω6 fatty acids [PMID 7568157][PMID 15753205]. COX-2 expression is upregulated in many cancers [PMID 12498388].
2. 2 H+ + oxygen + 18R-hydro(peroxy)-EPE => 5S hydro(peroxy),18R-hydroxy-EPE + H2O (EC 1.13.11.34; RXN66-495)
   enzyme: 5S hydroperoxy HEPE synthase, encoded by ALOX5; evidence: experimental, PMID 17114001. Note: Mammalian lipoxygenases oxidize fatty acids esterified to cellular membranes. Specifically, they catalyze the insertion of molecular oxygen into arachidonate at carbons 5,12 or 15 and have been designated arachidonate 5-lipoxygenase, arachidonate 12-lipoxygenase and arachidonate 15-lipoxygenase respectively. These enzymes also catalyze the formation of epoxide intermediates which make di- and tri-hydroxy acids such as leukotrienes and lipoxins [PMID 3012557]. Arachidonate 5-lipoxygenase (ALOX5), a non-heme iron dioxygenase catalyzes the first two steps in the synthesis of leukotrienes and is a key regulatory enzyme in this pathway [PMID 3006030]. Depending on cellular activation it may be located in the cytosol or nucleus. The increased Ca2+ concentration of activated cells promotes translocation of ALOX5 to the nuclear membrane [PMID 3118366]. This membrane localization results in binding to 5-lipoxygenase activating protein (FLAP), an integral nuclear membrane protein that acts as a scaffold to tether leukotriene synthetic enzymes in a multi-protein complex [PMID 19075240]. The enzyme is phosphorylated by p38-dependent MAPK2 in an arachidonate dependent manner [PMID 10779545]. ALOX5 is also a key enzyme in biosynthesis of (4Z,7Z,10Z,13Z,16Z,19Z)-docosahexaenoate derived anti-inflammatory compounds [PMID 12391014].
3. 5S hydro(peroxy),18R-hydroxy-EPE => H2O + 5,6-epoxy,18R-hydroxy-EPE (EC 3.3.2.6; RXN66-496)
   enzyme: resolvin E1 synthase, encoded by LTA4H
4. 2 H+ + 5,6-epoxy,18R-hydroxy-EPE => resolvin E2 (RXN66-520)
   enzyme: resolvin E2 synthase, encoded by LTA4H; evidence: experimental, PMID 21206090. Note: Leukotriene A4 hydrolase is a cytosolic monomeric zinc-containing enzyme that catalyzes the hydrolysis of the epoxide moiety of leukotriene A4 to generate the dihydroxy containing leukotriene B4 [PMID 6490615]. However, LTA4 hydrolase is structurally and evolutionarily unrelated to epoxide hydrolases involved in drug metabolism, but instead is related to amino peptidases [PMID 1975494]. Consequently, LTA4 hydrolase was identified as a bifunctional enzyme, using the same active site as an aminopeptidase in a reaction of unknown physiological signiicance [PMID 1516710]. Two isoforms are generated by alternative splicing of 3' exons yielding distinct C-termini and different enzyme kinetics [PMID 8615763]. The crystal structure of the enzyme with bound competitive inhibitor bestatin reveals three domains that form a tight cleft containing the binding site for the elongated substrate and provide insights into the unique reaction mechanism [PMID 11175901].
5. H2O + 5,6-epoxy,18R-hydroxy-EPE => resolvin E1 (RXN66-497)
   enzyme: resolvin E1 synthase, encoded by LTA4H; evidence: experimental, PMID 21206090. Note: Leukotriene A4 hydrolase is a cytosolic monomeric zinc-containing enzyme that catalyzes the hydrolysis of the epoxide moiety of leukotriene A4 to generate the dihydroxy containing leukotriene B4 [PMID 6490615]. However, LTA4 hydrolase is structurally and evolutionarily unrelated to epoxide hydrolases involved in drug metabolism, but instead is related to amino peptidases [PMID 1975494]. Consequently, LTA4 hydrolase was identified as a bifunctional enzyme, using the same active site as an aminopeptidase in a reaction of unknown physiological signiicance [PMID 1516710]. Two isoforms are generated by alternative splicing of 3' exons yielding distinct C-termini and different enzyme kinetics [PMID 8615763]. The crystal structure of the enzyme with bound competitive inhibitor bestatin reveals three domains that form a tight cleft containing the binding site for the elongated substrate and provide insights into the unique reaction mechanism [PMID 11175901].
   follows step 3

Genes (3): PTGS2, ALOX5, LTA4H

Identifier: PWY66-394
Pathway class: Specialized Pro-resolving Mediators Biosynthesis
Evidence: experimental
References: PMID 21206090

Summary:
General Background Resolvins (resolution phase interaction products) are a new class of anti-inflammatory mediators derived from the ω 3 fatty acids eicosapentaenoate and docosahexaenoate. Those derived from (5Z,8Z,11Z,14Z,17Z)-icosapentaenoate (EPA) are termed the E-series resolvins [PMID 15726828]. These endogenous mediators have been found in leukocytes, brain and glial cells. These oxygenated derivatives function to halt leukocyte recruitment to sites of inflammation and facilitate resolution of the inflammatory process. The administration of aspirin during inflammation results in the production of the 18R series resolvins from eicosapentaenoate [PMID 16757471]. Eicosapentaenoate derived resolvins E1 and E2 can also be formed by microbial cytochrome P450 monooxygenase independent of aspirin [PMID 16112645]. Aspirin has well known anti-inflammatory and antipyretic functions. It also has an anti-clotting function through the inhibition of thromboxane synthesis, and is often prescribed long-term at low doses, to help prevent heart attacks, strokes, and blood clot formation in high risk patients. Aspirin may also prevent the occurrence of certain types of cancer. Aspirin exerts its actions by the inhibition of both COX-1 and COX-2 which has a direct negative effect on prostaglandin synthesis. It irreversibly acetylates COX-2 which loses the ability to generate prostaglandin intermediates. However, COX-2 retains oxygenase activity which results in the production of anti-inflammatory mediators like resolvins. About this Pathway Aspirin mediated acetylation of COX-2 triggers the synthesis of resolvins E1 and E2 from eicosapentaenoate. Resolvin E1 has been found to be 5S,12R,18R-trihydroxy-6Z,8E,10E,14Z,16E-eicosapentaenoate [PMID 15753205]. The enzyme arachidonate 5-lipoxygenase is pivotal in the catalysis of 18-HEPE to 5S,18-HEPE which leads to the downstream production of resolvins E1 and E2 [PMID 17114001]. The enzyme leukotriene A4 hydrolase catalyzes the conversion of CPD66-70 to resolvin E1 [PMID 21206090]. Resolvin E1 inhibits leukocyte transendothelial migration and IL-2 production [PMID 15753205]. Resolvin E1 can prevent the development of inflammatory bowel disease in a mouse model, and may play a protective role in a number of disorders that involve inflammation [PMID 15890784]. Resolvin E2 is produced in neutrophils and can inhibit neutrophil transmigration in vivo [PMID 17114001]. The actions of resolvins are mediated by G-protein coupled receptors [PMID 22450811].
